Imatinib-resistant PDGFR mutants

Organism: Homo sapiens
Source: Reactome R-HSA-9674396

Part of: Drug resistance of PDGFR mutants

A number of PDGFRA mutations found in GIST and other cancers are resistant to inhibition with imatinib (reviewed in Corless et al, 2011). These include the most common allele D842V, which occurs in the activation loop of the receptor, as well as S601P and the gatekeeper mutation T674I (reviewed in Roskoski, 2018; Klug et al, 2018).
Evidence (PubMed): 22089421, 29408302, 29964125

Steps:

(1) Imatinib-resistant PDGFR mutants don't bind imatinib
PDGFRA mutations that are resistant to imatinib include point mutations and small deletion mutations centered around residue D842 (Heinrich et al, 2003; Corless et al, 2005); the gatekeeper mutation T674I (Cools et al, 2003; Lierman et al, 2006; Simon et al, 2008; Heinrich et al, 2012; Evans et al, 2017; Smith et al, 2019); S601P (Salemi et al, 2009) and Y288C (Ip et al, 2019) (reviewed in Roskoski, 2018; Klug et al, 2018). The resistance of PDGFRA Y288C is not shown in this failed reaction.
Failed reaction: it does not take place, and no products form. Normal inputs: imatinib-resistant PDGFR mutants [plasma membrane] + imatinib [cytosol]
Where:
  imatinib-resistant PDGFR mutants = any of PDGFRA D842V, PDGFRA D842_D846del, PDGFRA D842_H845del, PDGFRA D842_I843delinsV, PDGFRA D842_M844del, PDGFRA D842del, PDGFRA D843_844del, PDGFRA D843_845del, PDGFRA I843_D846del, PDGFRA S601P, PDGFRA T674I
  PDGFRA D842_D846del: with Deletion of residues 842 to 846
  PDGFRA D842_H845del: with Deletion of residues 842 to 845
  PDGFRA D842_I843delinsV: with Replacement of residues 842 to 843 by V
  PDGFRA D842_M844del: with Deletion of residues 842 to 844
  PDGFRA D842del: with Deletion of residues 842 to 842
  PDGFRA D843_844del: with Deletion of residues 843 to 844
  PDGFRA D843_845del: with Deletion of residues 843 to 845
  PDGFRA I843_D846del: with Deletion of residues 843 to 846
  imatinib = imatinib [Guide to Pharmacology:5687]
Evidence (PubMed): 22665524, 16645167, 12522257, 19210352, 31085175, 29408302, 29093181, 15928335, 18234315, 12660384, 29964125

Genes (1): PDGFRA